L-aspartate semialdehyde sulfurtransferase
KEGG ortholog K23975
EC: 2.8.1.16

[Reactions catalysed]
Hydrogen sulfide + L-Aspartate 4-semialdehyde + 2 Reduced ferredoxin + 2 H+ <=> L-Homocysteine + H2O + 2 Oxidized ferredoxin (R12505)

[Pathways]
Cysteine and methionine metabolism (map00270)
Metabolic pathways (map01100)

[Functional classification]
Enzymes > 2. Transferases > 2.8  Transferring sulfur-containing groups > 2.8.1  Sulfurtransferases > 2.8.1.16  L-aspartate semialdehyde sulfurtransferase

[Genes in model organisms]
Synechocystis sp. PCC 6803: slr0689

[Cross-references]
COG: COG1900

[References]
Allen KD et al. Homocysteine is biosynthesized from aspartate semialdehyde and hydrogen sulfide in methanogenic archaea. Biochemistry 54:3129-32 (2015) PMID:25938369
